Reaction: H(+) (MNXM1) + O-[S-(3,4-dihydroxybenzoyl)pantetheine-4'-phosphoryl]serine residue (MNXM6851) + AMP (MNXM728294) = a holo-[AsbD acyl-carrier protein] (MNXM7434) + 3,4-dihydroxybenzoyl-5'-AMP (MNXM9955)
Mass and charge balanced.
Compounds:
- H(+) (MNXM1; mnx:PROTON), H, charge 1, SMILES [H+]
- O-[S-(3,4-dihydroxybenzoyl)pantetheine-4'-phosphoryl]serine residue (MNXM6851; chebi:144963), C21H29N3O11PS*2, charge -1, SMILES [*]N[C@@H](COP(=O)([O-])OCC(C)(C)[C@@H](O)C(=O)NCCC(=O)NCCSC(=O)C1=CC=C(O)C(O)=C1)C([*])=O
- AMP (MNXM728294; chebi:456215), C10H12N5O7P, charge -2, SMILES NC1=NC=NC2=C1N=CN2[C@@H]1O[C@H](COP(=O)([O-])[O-])[C@@H](O)[C@H]1O
- a holo-[AsbD acyl-carrier protein] (MNXM7434; metacycM:Holo-AsbD-Proteins), C14H25N3O8PS*2, charge -1, SMILES [*]N[C@@H](COP(=O)([O-])OCC(C)(C)[C@@H](O)C(=O)NCCC(=O)NCCS)C([*])=O
- 3,4-dihydroxybenzoyl-5'-AMP (MNXM9955; chebi:144942), C17H17N5O10P, charge -1, SMILES NC1=NC=NC2=C1N=CN2[C@@H]1O[C@H](COP(=O)([O-])OC(=O)C2=CC=C(O)C(O)=C2)[C@@H](O)[C@H]1O

The same reaction in each source database:
- ModelSEED: 3,4-dihydroxybenzoate-adenylate + Holo-AsbD-Proteins = AMP + H+ + 34-DHB-AsbD-Proteins

Names: RXN-10676.c

Source identifiers: ModelSEED rxn21034
MetaNetX MNXR175802
